Identification of key hub genes
Global Down-regulation of Gene Expression Induced by Mouse Mammary Tumor Virus (MMTV) in Normal Mammary Epithelial Cells. Waqar Ahmad, et al. Viruses. 2023 May;15(5). PMC10223558, F6

Identification of key hub genes. The gene–pathway and protein–protein interaction network analyses were conducted to find key hub genes, if any. (a) An interacting network among the significant pathways and the DEGs was created using Cytoscape. The network comprised 60 nodes and 115 edges. (b) The up- and down-regulated 13 hub genes identified by the Cytohubba plugin of Cytoscape through DEG PPI network identified by STRING. (c) The PPI network of 13 hub genes differentially expressed between CTRL and MMTV phenotype was constructed using STRING with default settings. (d) By combining the outcomes from (a,b) analyses, 50 DEGs were selected as potential candidates for hub genes. STRING divided them into 2 groups by means of k-means clustering (Cluster 1: red, Cluster 2: green). For STRING networks, the turquoise lines show known interactions from curated databases, the pink lines show experimentally determined interactions, and the yellow, black, and light blue lines show text-mining, co-expression, and protein homology interactions, respectively. The green, red, and blue lines show predicted interaction among gene neighborhoods, gene fusions, and gene co-occurrence, respectively. The dotted lines show interaction between two clusters. (e) The MCODE module of Cytoscape resulted in 12 most interconnected genes that were selected as key hub genes

Text mining of the figure suggests these Homo sapiens genes: GGT5, MGST2, GSTA3, GUCY1B2, RPS6KA5, INPP5D, DAPK1, VIM, CXCL10, ICAM1, TNF, PRKAA2, NR4A3, IGF2, COL1A2, THBS2, ITGA10, COL6A3, IBSP, IGFBP2, IGFBP1, IGFBP3, IGF2R, CXCL14, PDGFD, NANOG, CD34, TSPAN33, POU5F1, ACE, CXCL12, CXCR4, CXCR3, SERPINE1, LMOD1, ADAMTSL1, GATA4, CHAD, LAMA3, PECAM1, ADAMTS12, MYLK, CCL2, ADAMTS10, ACTA2, GSTA4, GRB10, MYC, COL9A2, RASGRP3, PLA2G3, PIK3CG, WNT4, ITGAM, ANGPT2, GRIN1, CALML3, SERPINH1, LUM, COL5A2, TIMP1, COL3A1, MMP3, LOX, ELN, WNT5B, COL1A1, ITGB2, RGS14, PLAUR, TGFBI, SERPINB7, PLCB1, PCOLCE2, MMP13, IGF1, GGT6, ALOX5AP, IFIT1
